m12dg_BS (cpd11450) in ModelSEED biochemistry

formula C4036H7672O1000, charge 0, mass 72104.0

Synonyms: monoglucosyl-1,2 diacylglycerol

Formed in:
- UDP-glucose + 0.01 1,2-Diacyl-sn-glycerol <=> UDP + H+ + 0.01 m12dg_BS (rxn05283)
- UDP-glucose + 1,2-Diacyl-sn-glycerol <=> UDP + H+ + m12dg_BS (rxn12667)
Consumed in:
- UDP-glucose + m12dg_BS <=> UDP + H+ + d12dg_BS (rxn12668)